A biosynthetic gene cluster
Organism: Candidatus Endolissoclinum faulkneri L5 (NCBI taxon 1401328)
Biosynthetic class: NRPS, Type I; PKS
Locus: JX033584.1
Annotation: completeness unknown, quality questionable, entry retired (Low quality entry).

References: PMID 23185008

This cluster makes patellazole (MIBiG BGC0001107).

Compounds
- patellazole: C49H77NO11S, 887.5217 Da; SMILES CCC(C)OC(=O)C1(CCC(CC(C(C(=O)C(/C=C\CC(C(C(C(/C(=C/C=C/C(C(OC1=O)C(C)(/C=C(/C)\CC2=CSC(=N2)C3(C(O3)C)C)O)C)/C)OC)O)O)C)C)C)O)C)C; database ids pubchem:44575891